Organism: Homo sapiens
Source: HGNC, mainclass

Members (3):
- ESRRA, ESRRB, ESRRG

Category: Estrogen related receptors